# NUDT18
Organism: Homo sapiens
Identifier: Q6ZVK8
Protein name: 8-oxo-dGDP phosphatase NUDT18

Regulation collected from pathway and interaction resources:
Binding partners, no direction known: APIP [HPRD, IntAct, SPIKE; PMID 16189514, 19060904, 31515488, 17145710]; CAVIN2 [HPRD, SPIKE; PMID 16189514, 17145710]; COIL [HPRD, SPIKE; PMID 16713569, 17145710]; CUTC [HPRD, SPIKE; PMID 16189514, 17145710]; DCTD [HPRD, SPIKE; PMID 16189514, 17145710]; DHPS [HPRD, IntAct, SPIKE; PMID 16189514, 19060904, 17145710]; DUT [HPRD, IntAct, SPIKE; PMID 16189514, 19060904, 17145710]; EVI5L [HPRD, IntAct, SPIKE; PMID 16189514, 19060904, 17145710]; GLUL [HPRD, SPIKE; PMID 16189514, 17145710]; GNMT [HPRD, SPIKE; PMID 16189514, 17145710]; HSD17B14 [HPRD, IntAct, SPIKE; PMID 16189514, 19060904, 17145710]; KCTD13 [HPRD, SPIKE; PMID 16189514, 17145710]; KCTD17 [HPRD, SPIKE; PMID 16189514, 17145710]; KHDRBS3 [HPRD, SPIKE; PMID 16189514, 17145710]; KRT15 [HPRD, SPIKE; PMID 16189514, 17145710]; KRTAP4-12 [HPRD, SPIKE; PMID 16189514, 17145710]; NADK [HPRD, SPIKE; PMID 16189514, 17145710]; NT5C2 [HPRD, IntAct, SPIKE; PMID 16189514, 19060904]; PAICS [HPRD, IntAct, SPIKE; PMID 16189514, 19060904, 17145710]; PCBD1 [HPRD, SPIKE; PMID 16189514, 17145710]; PSME3 [HPRD, SPIKE; PMID 16189514, 17145710]; RAB3IL1 [HPRD, IntAct, SPIKE; PMID 16189514, 19060904, 17145710]; RABAC1 [HPRD, IntAct, SPIKE; PMID 16189514, 19060904, 17145710]; RWDD1 [HPRD, SPIKE; PMID 16189514, 17145710]; TIFA [HPRD, SPIKE; PMID 16189514]; TRAF2 [HPRD, SPIKE; PMID 16189514, 17145710]; TRIM37 [HPRD, SPIKE; PMID 16189514, 17145710]; ZBED1 [HPRD, SPIKE; PMID 16189514, 17145710]

Intercellular roles and location: intracellular